NAD(+) biosynthesis in Listeria monocytogenes serotype 4a (strain HCC23)

Class: Cofactor biosynthesis

Sub-pathway: deamido-NAD(+) from nicotinate D-ribonucleotide
Step 1 of 1: Probable nicotinate-nucleotide adenylyltransferase, gene nadD (LMHCC_1082), UniProt B8DE23, EC 2.7.7.18
  nicotinate beta-D-ribonucleotide + ATP + H(+) = deamido-NAD(+) + diphosphate [RHEA:22860]
  Function: Catalyzes the reversible adenylation of nicotinate mononucleotide (NaMN) to nicotinic acid adenine dinucleotide (NaAD).
  Evidence for the pathway: by sequence model

Sub-pathway: NAD(+) from deamido-NAD(+) (ammonia route)
Step 1 of 1: NH(3)-dependent NAD(+) synthetase, gene nadE (LMHCC_1540), UniProt B8DCC1, EC 6.3.1.5
  deamido-NAD(+) + NH4(+) + ATP = AMP + diphosphate + NAD(+) + H(+) [RHEA:21188]
  Evidence for the pathway: by sequence model

Sub-pathway: quinolinate from iminoaspartate
Step 1 of 1: Quinolinate synthase, gene nadA (LMHCC_0535), UniProt B8DBQ6, EC 2.5.1.72
  iminosuccinate + dihydroxyacetone phosphate => quinolinate + phosphate + 2 H2O + H(+) [RHEA:25888]
  Cofactors: [4Fe-4S] cluster
  Location: Cytoplasm
  Function: Catalyzes the condensation of iminoaspartate with dihydroxyacetone phosphate to form quinolinate.
  Evidence for the pathway: by sequence model
